Regulog: MhpR - Chloroflexia
Species: Chloroflexia
Database: RegPrecise 3
Biological process: Utilization of aromatic compounds
Regulator family: IclR
Regulator type: Transcription factor
Regulation mode: repressor
Genomes: Chloroflexus aggregans DSM 9485 (12 genes); Roseiflexus sp. RS-1 (11 genes); Roseiflexus castenholzii DSM 13941 (11 genes); Chloroflexus sp. Y-400-fl (13 genes)
Most common sites: AATTCGGTATAACCGAACG, CGTTCGGTTATACCGAATT, CGTTCGACTATACCGAACA, CGTTCGGCTATACCGAATA, AATTCGACATAGTCGAACG, CGTTCGACTATGTCGAATT

Regulated gene orthologs, most conserved first:
- hpaB (4-hydroxyphenylacetate 3-monooxygenase (EC 1.14.13.3)): 4 of 4 genomes (Cagg_2030, RoseRS_2569, Rcas_2414, Chy400_1469)
- pheB (Catechol 2,3-dioxygenase (EC 1.13.11.2)): 4 of 4 genomes (Cagg_2031, RoseRS_2570, Rcas_2413, Chy400_1470)
- mhpR (Predicted transcriptional regulator of aromatic compound utilization pathway, IclR family): 4 of 4 genomes (Cagg_2032, RoseRS_2571, Rcas_2412, Chy400_1471)
- mhpF (Acetaldehyde dehydrogenase, acetylating, (EC 1.2.1.10) in gene cluster for degradation of phenols, cresols, catechol): 4 of 4 genomes (Cagg_2033, RoseRS_2572, Rcas_2411, Chy400_1472)
- leuA (4-hydroxy-2-oxovalerate aldolase (EC 4.1.3.-)): 4 of 4 genomes (Cagg_2034, RoseRS_2573, Rcas_2410, Chy400_1473)
- COG1853 (flavin reductase domain protein FMN-binding): 4 of 4 genomes (Cagg_2035, RoseRS_2574, Rcas_2409, Chy400_1474)
- pptA (4-oxalocrotonate tautomerase (EC 5.3.2.-)): 4 of 4 genomes (Cagg_2036, RoseRS_2575, Rcas_2408, Chy400_1476)
- mhpD (2-keto-4-pentenoate hydratase (EC 4.2.1.-)): 4 of 4 genomes (Cagg_2037, RoseRS_2576, Rcas_2407, Chy400_1477)
- dmpC (2-hydroxymuconic semialdehyde dehydrogenase (EC 1.2.1.85)): 4 of 4 genomes (Cagg_2038, RoseRS_2577, Rcas_2406, Chy400_1478)
- mhpD2 (2-keto-4-pentenoate hydratase (EC 4.2.1.-)): 4 of 4 genomes (Cagg_2039, RoseRS_2578, Rcas_2405, Chy400_1479)
- Cagg_2040 (hypothetical protein): 4 of 4 genomes (Cagg_2040, RoseRS_2579, Rcas_2404, Chy400_1480)
- Cagg_2029 (Enoyl-CoA hydratase (EC 4.2.1.17)): 2 of 4 genomes (Cagg_2029, Chy400_1468)
